Pathway figure: Novel strategy to facilitate neuronal Cl− extrusion and EGABA by coincident NKCC1 inhibition and KCC2 activation by inhibiting the WNK-SPAK/OSR1 kinases
Paper: The Therapeutic Potential of Neuronal K-Cl Co-Transporter KCC2 in Huntington’s Disease and Its Comorbidities. Katie Andrews, et al. Int J Mol Sci. 2020 Dec;21(23):9142. PMC7730145, F3
Candidate Homo sapiens genes, from OCR of the figure and alias matching: OSR1, CKB, WNK1, WNK3

Caption: A novel strategy to facilitate neuronal Cl− extrusion and EGABA by coincident NKCC1 inhibition and KCC2 activation by inhibiting the WNK-SPAK/OSR1 kinases. Mammalian neurons that are challenged with multiple neuropsychiatric conditions (such as seizures, neuropathic pain, spasticity, schizophrenia, and others) are usually driven by hyperexcitable circuits, intraneuronal Cl− ([Cl−]i) levels are elevated due to increased NKCC1 activity, and/or decreased KCC2 activity, promoting GABAAR-mediated membrane depolarization and excitation. In healthy mature neurons, [Cl−]i is low due to the opposite activity profile of the CCCs, promoting GABAAR-mediated hyperpolarization, which is critical for the proper balance of excitation–inhibition in neuronal circuits. WNK-SPAK/OSR1 inhibition, via the coincident effects of NKCC1 inhibition and KCC2 activation (the main Cl− extrusion mechanism in neurons), might be a potent way of facilitating neuronal Cl− extrusion to restore ionic inhibition in diseases that are characterized by disordered Cl− homeostasis and GABA disinhibition. ZT-1a, a novel molecular compound, can specifically inhibit SPAK signalling pathway, thus interfering SPAK regulation of GABA signalling via NKCC1 inhibition and KCC2 activation []. Activation of protein kinase C (PKC) and brain-type creatine kinase (CKB) are likely to increase KCC2 cell surface expression, but the mechanisms involved are still unclear.
